# C1c-C8y:O1a+*-*+C8x:C1b+C4a-C1b+C8x; C4a-C8x:*-*:C1c+O4a-C8y+O2x; O4a-O2x:*-C8y:C4a-C8x
KEGG reaction class RC03315 (atom-type changes at the reaction centre, the different atoms and the matched atoms)

[Substrate-product pairs]
- D-Glyceraldehyde 3-phosphate / (5-Formylfuran-3-yl)methyl phosphate

[Reactions]
- (5-Formylfuran-3-yl)methyl phosphate + Orthophosphate + 2 H2O <=> 2 D-Glyceraldehyde 3-phosphate (R10935)

[Pathways]
- Methane metabolism (rn00680)
- Metabolic pathways (rn01100)
- Biosynthesis of cofactors (rn01240)

[Orthologs]
- (5-formylfuran-3-yl)methyl phosphate synthase [EC:4.2.3.153] (K09733)
